Organism: Bos taurus
Type: enzyme
EC: 6.1.1.2
General function: Translation, ribosomal structure and biogenesis
Specific function: T1-TrpRS has aminoacylation activity while T2-TrpRS lacks it. T1-TrpRS and T2-TrpRS possess angiostatic activity. T2-TrpRS inhibits fluid shear stress-activated responses of endothelial cells. Regulates ERK, Akt, and eNOS activation pathways that are associated with angiogenesis, cytoskeletal reorganization and shear stress-responsive gene expression (By similarity).

## Pathways
Protein Synthesis: Tryptophan (SMP0119414); Tryptophan Metabolism (SMP0087237)

## Associated metabolites
L-Tryptophan

Protein: Tryptophanyl-tRNA synthetase, cytoplasmic (gene WARS, UniProt P17248, BMDBP00928)